[pyruvate, phosphate dikinase]-phosphate phosphotransferase
EC 2.7.4.27
Class: Transferases > Transferring phosphorus-containing groups > Phosphotransferases with a phosphate group as acceptor
Systematic name: [pyruvate, phosphate dikinase]-phosphate:phosphate phosphotransferase
Also called: PPDK regulatory protein (ambiguous); pyruvate, phosphate dikinase regulatory protein (ambiguous); bifunctional dikinase regulatory protein (ambiguous); PDRP1 (gene name)

Reaction
[pyruvate, phosphate dikinase] phosphate + phosphate = [pyruvate, phosphate dikinase] + diphosphate

Substrates
[pyruvate, phosphate dikinase] phosphate; phosphate

Products
[pyruvate, phosphate dikinase]; diphosphate

Comment
The enzyme from the plants maize and Arabidopsis is bifunctional and also catalyses the phosphorylation of pyruvate, phosphate dikinase (EC 2.7.9.1), cf. EC 2.7.11.32, [pyruvate, phosphate dikinase] kinase [2-5].

Orthologs
[pyruvate, phosphate dikinase]-phosphate phosphotransferase / [pyruvate, phosphate dikinase] kinase (RP, K20115): Arabidopsis RP2, RP1

History
EC 2.7.4.27 created 2012

References
Burnell JN and Hatch MD. Regulation of C4 photosynthesis: identification of a catalytically important histidine residue and its role in the regulation of pyruvate,Pi dikinase. Arch Biochem Biophys 231:175-82 (1984) PMID:6326674
Burnell JN and Hatch MD. Regulation of C4 photosynthesis: purification and properties of the protein catalyzing ADP-mediated inactivation and Pi-mediated activation of pyruvate,Pi dikinase. Arch Biochem Biophys 237:490-503 (1985) PMID:2983615
Chastain CJ et al. Further analysis of maize C(4) pyruvate,orthophosphate dikinase phosphorylation by its bifunctional regulatory protein using selective substitutions of the regulatory Thr-456 and catalytic His-458 residues. Arch Biochem Biophys 375:165-70 (2000) PMID:10683263
Burnell JN and Chastain CJ. Cloning and expression of maize-leaf pyruvate, Pi dikinase regulatory protein gene. Biochem Biophys Res Commun 345:675-80 (2006) PMID:16696949
Chastain CJ et al. The pyruvate, orthophosphate dikinase regulatory proteins of Arabidopsis possess a novel, unprecedented Ser/Thr protein kinase primary structure. Plant J 53:854-63 (2008) PMID:17996018
